MIR211 (microRNA 211)
Signalling relations curated in SPIKE. Organism: Homo sapiens.

Downstream: MIR211 inhibits (-) KIT [Felli 2005, PMID 16330772]